# MS4A;Unknown_function
Organism: Homo sapiens
Source: Surfaceome, subclasses

Members (3):
MS4A1, MS4A15, MS4A6A